# cyclin-dependent kinase 6
KEGG ortholog K02091
Symbol: CDK6
EC: 2.7.11.22

[Pathways]
* Cell cycle (map04110)
* p53 signaling pathway (map04115)
* PI3K-Akt signaling pathway (map04151)
* Cellular senescence (map04218)
* Cushing syndrome (map04934)
* Hepatitis C (map05160)
* Measles (map05162)
* Human cytomegalovirus infection (map05163)
* Influenza A (map05164)
* Human papillomavirus infection (map05165)
* Kaposi sarcoma-associated herpesvirus infection (map05167)
* Epstein-Barr virus infection (map05169)
* Pathways in cancer (map05200)
* Viral carcinogenesis (map05203)
* MicroRNAs in cancer (map05206)
* Pancreatic cancer (map05212)
* Glioma (map05214)
* Melanoma (map05218)
* Chronic myeloid leukemia (map05220)
* Small cell lung cancer (map05222)
* Non-small cell lung cancer (map05223)
* Breast cancer (map05224)
* Hepatocellular carcinoma (map05225)

[Diseases]
* Primary microcephaly (H00269)

[Functional classification]
* KEGG Orthology (KO) > Brite Hierarchies > Protein families: metabolism > Protein kinases
* Enzymes > 2. Transferases > 2.7  Transferring phosphorus-containing groups > 2.7.11  Protein-serine/threonine kinases > 2.7.11.22  cyclin-dependent kinase
* Protein kinases > Serine/threonine kinases: CMGC group > CDK family

[Genes in model organisms]
* Homo sapiens (human): CDK6
* Mus musculus (house mouse): Cdk6
* Caenorhabditis elegans (nematode): cdk-4
* Rattus norvegicus (rat): Cdk6
* Danio rerio (zebrafish): cdk6, cdk21

[References]
* Lucas JJ et al. Cyclin-dependent kinase 6 inhibits proliferation of human mammary epithelial cells. Mol Cancer Res 2:105-14 (2004)
* Meyerson M et al. A family of human cdc2-related protein kinases. EMBO J 11:2909-17 (1992) PMID:1639063
